Kinetic measurements of one enzymatic reaction
Acinetobacter baylyi: 2,5-dioxovalerate dehydrogenase (EC 1.2.1.26), ACIAD0131 (Q6FFQ0). Source: New insights into the alternative D-glucarate degradation pathway (PMID 18364348).
  - forward direction; rate law Hill Cooperativity; recombinant; pH 7.5, 22 °C; Vmax 68.5 ± 2.5 s^-1, concentration(NADP+) 0.0001 M, Hill coefficient(2,5-Dioxopentanoate) 2 ± 0.2, S_half(2,5-Dioxopentanoate) 2.2e-05 ± 2e-06 M, concentration(unknown compound) 0.00025 mg/ml, concentration(2,5-Dioxopentanoate) 0 to 0.00013 M
  - forward direction; rate law Michaelis-Menten; recombinant; pH 7.5, 22 °C; kcat/Km(2,5-Dioxopentanoate) 3.7e+06 M^-1 s^-1, concentration(2,5-Dioxopentanoate) 0.0003 M, kcat 55 ± 2 s^-1, Km(NADP+) 1.5e-05 ± 2e-06 M
Azospirillum brasilense: 2,5-dioxovalerate dehydrogenase (EC 1.2.1.26), LhpG (Q08IB7). Source: alpha-ketoglutaric semialdehyde dehydrogenase isozymes involved in metabolic pathways of D-glucarate, D-galactarate, and hydroxy-L-proline. Molecular and metabolic convergent evolution (PMID 17202142).
  - forward direction; rate law Michaelis-Menten; recombinant; pH 7.2, 25 °C; Km(2,5-Dioxopentanoate) 7.5e-06 ± 9e-07 M, Vmax 0.0002733 ± 3.333e-06 katal g^-1, concentration(NADP+) 0.0015 M, kcat/Km(2,5-Dioxopentanoate) 3.09e+06 ± 2.5e+05 M^-1 s^-1, concentration(2,5-Dioxopentanoate) 5e-06 to 2e-05 M, kcat 23 ± 1 s^-1
  - forward direction; rate law Michaelis-Menten; recombinant; pH 7.2, 25 °C; kcat 15.3 ± 0.2 s^-1, concentration(NADP+) 8e-06 to 0.001 M, Km(NADP+) 1.49e-05 ± 8e-07 M, kcat/Km(NADP+) 1.03e+06 ± 4.6e+04 M^-1 s^-1, concentration(2,5-Dioxopentanoate) 0.001 M
Azospirillum brasilense: 2,5-dioxovalerate dehydrogenase (EC 1.2.1.26), Q08IC0. Source: alpha-ketoglutaric semialdehyde dehydrogenase isozymes involved in metabolic pathways of D-glucarate, D-galactarate, and hydroxy-L-proline. Molecular and metabolic convergent evolution (PMID 17202142).
  - forward direction; rate law Michaelis-Menten; recombinant; pH 7.2, 25 °C; kcat/Km(2,5-Dioxopentanoate) 1.43e+06 ± 1.68e+05 M^-1 s^-1, Km(2,5-Dioxopentanoate) 1.1e-05 ± 2e-06 M, Vmax 0.0002467 ± 1e-05 katal g^-1, concentration(2,5-Dioxopentanoate) 5e-06 to 2e-05 M, kcat 15.4 ± 1.3 s^-1, concentration(NADP+) 0.0015 M
  - forward direction; rate law Michaelis-Menten; recombinant; pH 7.2, 25 °C; concentration(2,5-Dioxopentanoate) 0.001 M, concentration(NADP+) 8e-06 to 0.001 M, kcat/Km(NADP+) 1.64e+05 ± 6600 M^-1 s^-1, Km(NADP+) 6.22e-05 ± 2e-06 M, kcat 10.2 ± 0.1 s^-1
Azospirillum brasilense: 2,5-dioxovalerate dehydrogenase (EC 1.2.1.26), araE (Q1JUP4). Source: alpha-ketoglutaric semialdehyde dehydrogenase isozymes involved in metabolic pathways of D-glucarate, D-galactarate, and hydroxy-L-proline. Molecular and metabolic convergent evolution (PMID 17202142).
  - forward direction; rate law Michaelis-Menten; recombinant; pH 7.2, 25 °C; concentration(2,5-Dioxopentanoate) 0.001 M, concentration(NADP+) 8e-06 to 0.001 M, kcat/Km(NADP+) 4060 ± 60 M^-1 s^-1, kcat 9.86 ± 0.69 s^-1, Km(NADP+) 0.002427 ± 0.000206 M
Bacillus subtilis: aldehyde dehydrogenase (NAD+) (EC 1.2.1.3), gucD (P42236). Source: alpha-ketoglutaric semialdehyde dehydrogenase isozymes involved in metabolic pathways of D-glucarate, D-galactarate, and hydroxy-L-proline. Molecular and metabolic convergent evolution (PMID 17202142).
  - forward direction; rate law Michaelis-Menten; recombinant; pH 7.2, 25 °C; kcat 1.12 ± 0.01 s^-1, kcat/Km(2,5-Dioxopentanoate) 4.02e+05 ± 1e+04 M^-1 s^-1, concentration(NADP+) 0.0015 M, concentration(2,5-Dioxopentanoate) 5e-06 to 2e-05 M, Km(2,5-Dioxopentanoate) 2.8e-06 ± 1e-06 M, Vmax 1.75e-05 ± 1.667e-07 katal g^-1
  - forward direction; rate law Michaelis-Menten; recombinant; pH 7.2, 25 °C; concentration(2,5-Dioxopentanoate) 0.001 M, kcat 1.08 ± 0.02 s^-1, concentration(NADP+) 8e-06 to 0.001 M, Km(NADP+) 9.4e-05 ± 2.6e-06 M, kcat/Km(NADP+) 1.15e+04 ± 100 M^-1 s^-1
Pseudomonas putida: 2,5-dioxovalerate dehydrogenase (EC 1.2.1.26), PP_3602 (Q88GW5). Source: New insights into the alternative D-glucarate degradation pathway (PMID 18364348).
  - forward direction; rate law Michaelis-Menten; recombinant; pH 7.5, 22 °C; kcat 197 ± 5 s^-1, Km(2,5-Dioxopentanoate) 1.4e-05 ± 1.5e-06 M

Reaction: H2O + NADP+ + 2,5-Dioxopentanoate <-> H+ + NADPH + 2-Oxoglutarate (SABIO-RK)